Source: MetaCyc pathway diagram

Processes:
1. UDP-α-D-glucuronate + cyclo-dopa 5-O-glucoside => H+ + cyclo-dopa glucuronosyl glucoside + UDP
   catalysed by: UDP-glucuronic acid: cyclo-DOPA 5-glucoside glucuronosyltransferase
2. cyclo-dopa glucuronosyl glucoside + 2 H+ + betalamate => amaranthin + H2O
3. 1-O-(4-coumaroyl)-β-D-glucose + amaranthin => D-glucopyranose + celosianin I
   catalysed by: 1-O-hydroxycinnamoyl-β-glucose:amaranthin O-hydroxycinnamoyl transferase
4. 1-O-feruloyl-β-D-glucose + amaranthin => D-glucopyranose + celosianin II
   catalysed by: 1-O-hydroxycinnamoyl-β-glucose:amaranthin O-hydroxycinnamoyl transferase

The pathway described above is: amaranthin biosynthesis

Identifier: PWY-5400
